A compound

Properties:
- Formula: C28H48O
- Exact mass: 400.3705
- Mol weight: 400.68

Reactions:
- 24-Methylenecholesterol + NADPH + H+ <=> this compound + NADP+ (R11096, EC 1.3.1.-)
- this compound + NADPH + H+ + Oxygen <=> Brassicasterol + NADP+ + 2 H2O (R11097, EC 1.14.19.41)

Pathways:
- Steroid biosynthesis (map00100)
- Metabolic pathways (map01100)
- Biosynthesis of secondary metabolites (map01110)

Classification:
- Lipids > ST  Sterol lipids > ST01 Sterols > ST0103 Ergosterols and C24-methyl derivatives

The compound described above: 24-epi-Campesterol
KEGG compound C21106

Cross-references:
- PubChem: 312642075
- LIPIDMAPS: LMST01030096
